ndufaf7 (ZFIN:ZDB-GENE-060929-628)
Organism: Danio rerio
Type: Gene Ontology causal activity model

Annotated activities:
- ndufaf7 acts causally upstream of or within chordate embryonic development [mutant phenotype: PMID 24838397]